Left side:
- 3''-dehydroisovitexin [3''-dehydroisovitexin(1−)]: CHEBI:194219; formula C21H17O10, charge -1; SMILES O=C1[C@@H](O)[C@H](c2c([O-])cc3oc(-c4ccc(O)cc4)cc(=O)c3c2O)O[C@H](CO)[C@H]1O
Right side:
- 1,5-anhydro-D-erythro-hex-1-en-3-ulose: CHEBI:195275; formula C6H8O5, charge 0; SMILES O=C1C(O)=CO[C@H](CO)[C@H]1O
- apigenin [apigenin-7-olate]: CHEBI:58470; formula C15H9O5, charge -1; SMILES O=c1cc(-c2ccc(O)cc2)oc2cc([O-])cc(O)c12
Reaction SMILES (left to right): O=C1C=C(C2=CC=C(O)C=C2)OC2=C1C(O)=C([C@@H]1O[C@H](CO)[C@@H](O)C(=O)[C@H]1O)C([O-])=C2>>O=C1C(O)=CO[C@H](CO)[C@H]1O.O=C1C=C(C2=CC=C(O)C=C2)OC2=C1C(O)=CC([O-])=C2
Status: approved, chemically balanced.

Enzymes curated in Swiss-Prot (6 proteins, 3 organisms):
- Arthrobacter globiformis (strain ATCC 8010 / DSM 20124 / JCM 1332 / NBRC 12137 / NCIMB 8907 / NRRL B-2979 / 168): carB1, C-glycoside deglycosidase alpha subunit (H0QPM0; experimental; PMID:34728636); carC1, C-glycoside deglycosidase beta subunit (H0QPM1; experimental; PMID:34728636)
- Eubacterium cellulosolvens (strain ATCC 43171 / JCM 9499 / 6) (Cillobacterium cellulosolvens): dfgB, C-glycoside deglycosidase beta subunit (I5AX49; experimental; PMID:34728636); dfgA, C-glycoside deglycosidase alpha subunit (I5AX50; experimental; PMID:34728636)
- Microbacterium trichothecenolyticum (Aureobacterium trichothecenolyticum): carB, C-glycoside deglycosidase alpha subunit (A0A0M2H8P8; experimental; PMID:34728636); carC, C-glycoside deglycosidase beta subunit (A0A0M2H929; experimental; PMID:34728636)

Literature: PMID:34728636

These participants make up RHEA:78775: 3''-dehydroisovitexin = 1,5-anhydro-D-erythro-hex-1-en-3-ulose + apigenin
